Organism: Vibrio atlanticus (strain LGP32) (Vibrio splendidus (strain Mel32))

Sub-pathway: L-histidine from 5-phospho-alpha-D-ribose 1-diphosphate
Step 5 of 9: Imidazole glycerol phosphate synthase subunit HisF, gene hisF (VS_2020), UniProt B7VGZ7, EC 4.3.2.10
  5-[(5-phospho-1-deoxy-D-ribulos-1-ylimino)methylamino]-1-(5-phospho-beta-D-ribosyl)imidazole-4-carboxamide + L-glutamine = D-erythro-1-(imidazol-4-yl)glycerol 3-phosphate + 5-amino-1-(5-phospho-beta-D-ribosyl)imidazole-4-carboxamide + L-glutamate + H(+) [RHEA:24793]
  Location: Cytoplasm
  Function: IGPS catalyzes the conversion of PRFAR and glutamine to IGP, AICAR and glutamate. The HisF subunit catalyzes the cyclization activity that produces IGP and AICAR from PRFAR using the ammonia provided by the HisH subunit.
  Evidence for the pathway: by sequence model

Pathway: L-histidine biosynthesis (amino-acid biosynthesis) in Vibrio atlanticus (strain LGP32) (Vibrio splendidus (strain Mel32)).
